Ortholog: general transcription factor 3C polypeptide 6
KEGG ortholog K15203
Symbol: GTF3C6

## Functional classification
  KEGG Orthology (KO) > Brite Hierarchies > Protein families: genetic information processing > Transcription machinery
  Transcription machinery > Eukaryotic type > RNA polymerase III system > Basal transcription factors > TFIIIC

## Genes in model organisms
  Homo sapiens (human): GTF3C6
  Mus musculus (house mouse): Gtf3c6
  Drosophila melanogaster (fruit fly): CG42516
  Arabidopsis thaliana (thale cress): AT1G80745, AT3G15420
  Rattus norvegicus (rat): Gtf3c6
  Danio rerio (zebrafish): gtf3c6
  Oryza sativa japonica (Japanese rice): 4336478

## References
  Dumay-Odelot H et al. Identification, molecular cloning, and characterization of the sixth subunit of human transcription factor TFIIIC. J Biol Chem 282:17179-89 (2007) doi:10.1074/jbc.M611542200
